AMP biosynthesis via salvage pathway in Phocaeicola vulgatus (strain ATCC 8482 / DSM 1447 / JCM 5826 / CCUG 4940 / NBRC 14291 / NCTC 11154) (Bacteroides vulgatus)

Class: Purine metabolism

Sub-pathway: AMP from ADP
Step 1 of 1: Adenylate kinase, gene adk (BVU_1682), UniProt A6L0Z9, EC 2.7.4.3
  AMP + ATP = 2 ADP [RHEA:12973]
  Location: Cytoplasm
  Function: Catalyzes the reversible transfer of the terminal phosphate group between ATP and AMP. Plays an important role in cellular energy homeostasis and in adenine nucleotide metabolism.
  Evidence for the pathway: by sequence model

Sub-pathway: AMP from adenine
Step 1 of 1: Adenine phosphoribosyltransferase, gene apt (BVU_1213), UniProt A6KZN9, EC 2.4.2.7
  AMP + diphosphate = 5-phospho-alpha-D-ribose 1-diphosphate + adenine [RHEA:16609]
  Location: Cytoplasm
  Evidence for the pathway: by sequence model
